Electrochemical Biosensing of Glucose Based on the Enzymatic Reduction of Glucose
Electrochemical Biosensing of Glucose Based on the Enzymatic Reduction of Glucose. Thomas Soranzo, et al. Sensors (Basel). 2022 Oct;22(19):7105. PMC9572614, F1

Polyol metabolic pathway.
